Events in order:
1. Molecular initiating event: Binding to ACE2 [molecular level]
2. Key event: Increased Angiotensin II [cellular level]
3. Key event: Dysregulation, ACE2 expression and activity [molecular level]
4. Key event: Downregulation, ACE2 [cellular level]
5. Key event: Occurrence, (Micro)vascular dysfunction [tissue level]

Causal links:
- Binding to ACE2 leads to Dysregulation, ACE2 expression and activity (adjacent)
- Binding to ACE2 leads to Downregulation, ACE2 (adjacent)
- Dysregulation, ACE2 expression and activity leads to Occurrence, (Micro)vascular dysfunction (adjacent)

Name: Viral spike protein interaction with ACE2 leads to microvascular dysfunction, via ACE2 dysregulation
Adverse outcome pathway 385, AOP-Wiki. Short name: Viral spike protein interaction with ACE2 leads to microvascular dysfunction

Background:
This AOP was initiated within the context of the CIAO project (Project to establish a COVID-19 AOP | CIAO project (ciao-covid.net)) with the aim to test applicability of the AOP framework for exploring the available evidence for one hypothesized sequence of events leading to a particular pathophysiological outcome of COVID19, microvascular dysfunction.

Evidence for chemical initiation (Binding to ACE2):
Receptor recognition is an essential determinant of molecular level in this AOP. ACE2 was reported as an entry receptor for SARS-CoV-2. The viral entry process is mediated by the envelope-embedded surface-located spike (S) glycoprotein. Jun Lan and Walls, A.C et al (Nature 581, 215–220; Cell 180, 281–292) demonstrated a critical initial step of infection at the molecular level from the interaction of ACE2 and S protein. ACE2 has shown that receptor binding affinity to S protein is nM range. To elucidate the interaction between the SARS-CoV-2 RBD and ACE2 at a higher resolution, they also determined the structure of the SARS-CoV-2 RBD–ACE2 complex using X-ray crystallography. The expression and distribution of the ACE2 in human body may indicate the potential infection of SARS-CoV-2. Through the developed single-cell RNA sequencing (scRNA-Seq) technique and single-cell transcriptomes based on the public database, researchers analyzed the ACE2 RNA expression profile at single-cell resolution. High ACE2 expression was identified in type II alveolar cells (Zou, X. et al. Front. Med.2020)
SARS-CoV-2 belongs to the Coronaviridae family, which includes evolutionary related enveloped (+) strand RNA viruses of vertebrates, such as seasonal common coronaviruses, SARS-CoV and CoV-NL63, SARS-CoV (Kim Young Jun et al)
Human viruses strains | Genus | Major cell receptor | First report | Animal reservoir | Intermediate host | Pathology | Diagnostic test | Evidence
HCoV-NL63 | Alphacoronavirus | ACE2 | 2004 | Bat | Unknown | Mild respiratory tract illness | RT-PCR, IF, ELISA, WB | Strong
SARS-CoV | Betacoronavirus | ACE2 | 2003 | Bat | Pangolin | Severe acute respiratory syndrome | RT-PCR, IF, ELISA, WB | Strong
SARS-CoV-2 | Betacoronavirus | ACE2 | 2020 | Bat | Pangolin | Severe acute respiratory syndrome | RT-PCR, IF, ELISA, WB | Strong

Known modulating factors:
Modulating Factor (MF) | Influence or Outcome | KER(s) involved
| |